A schematic diagram of the simplified leucine biosynthetic pathway model
(Im)Perfect robustness and adaptation of metabolic networks subject to metabolic and gene-expression regulation: marrying control engineering with metabolic control analysis. Fei He, et al. BMC Syst Biol. 2013;7:131-131. PMC4222491, F14

A schematic diagram of the simplified leucine biosynthetic pathway model. Eu represents Leu4 and Leu9, E1 represents Leu1, E2 represents Leu2, I1 and I2 denote αIPM (α-isopropylmalate) and βIPM respectively. The source is pyruvate and P represents leucine. The supply and demand modules of the pathway are shown in shading.
